Complex: FADD-MAVS-RIPK1 complex
Species: Homo sapiens
Database: CORUM
Synonyms: MAVS-FADD-RIP1 complex; IPS1-FADD-RIP1 complex; CARDIF-FADD-RIP1 complex; FADD-MAVS-RIPK1 complex
Functions: pattern recognition receptor signaling pathway; positive regulation of type I interferon production; positive regulation of interferon-beta production; RIG-I signaling pathway; response to dsRNA; innate immune response; positive regulation of NF-kappaB transcription factor activity; defense response to virus
Cell line: HEK293 cells
Purification: anti tag coimmunoprecipitation
Reference: PMID 16127453

Subunits (3):
- FADD (Fas associated via death domain): FAS-associated death domain protein
- MAVS (mitochondrial antiviral signaling protein): Mitochondrial antiviral-signaling protein
- RIPK1 (receptor interacting serine/threonine kinase 1): Receptor-interacting serine/threonine-protein kinase 1
